PLEKHA6 (pleckstrin homology domain containing, family A member 6)
Signalling relations curated in SPIKE. Organism: Homo sapiens.

- Interacts with: PLEKHA5 (Y2H) [PMID 20936779]; CFTR (Y2H) [PMID 17145710]